Source: MetaCyc pathway diagram

Processes:
1. sphingosine 1-phosphate + H2O => phosphate + sphingosine
   catalysed by: sphingosine-1-phosphate phosphatase 1
2. H2O + a sphingosine ceramide => sphingosine + a fatty acid
   catalysed by: N-acylsphingosine amidohydrolase 1; N-acylsphingosine amidohydrolase (alkaline ceramidase) 3; N-acylsphingosine amidohydrolase 2
3. ATP + sphingosine => sphingosine 1-phosphate + H+ + ADP
   catalysed by: sphingosine kinase 2; sphingosine kinase 1
4. sphingosine 1-phosphate => (2E)-hexadecenal + O-phosphoethanolamine
   catalysed by: sphingosine phosphate lyase 1
5. (2E)-hexadecenal + NADPH + H+ => NADP+ + palmitaldehyde
   catalysed by: prostaglandin reductase 1

Pathway name: sphingosine and sphingosine-1-phosphate metabolism

Identifier: PWY3DJ-11470
